Organism: Corynebacterium glutamicum ATCC 13032
Source: Abasy Atlas

Targets (1):
- cg1266, rRNA guanine-N1-methyltransferase: weak evidence

Regulon: sigE regulon
Regulator gene: cg1271
